Pathway figure: Down regulated oncogene KIF2C inhibits growth, invasion, and metastasis of hepatocellular carcinoma through the Ras/MAPK signaling pathway and epithelial-to-mesenchymal transition
Paper: Down regulated oncogene KIF2C inhibits growth, invasion, and metastasis of hepatocellular carcinoma through the Ras/MAPK signaling pathway and epithelial-to-mesenchymal transition. Shutian Mo, et al. Ann Transl Med. 2022 Feb;10(3):151. PMC8904974, F8
Automatic matches of the figure's words to Homo sapiens gene names (unchecked): HRAS, NRAS, GRB2

Caption: Schematic representation of mitogen-activated protein kinase cascade activation. ERK1/2, extracellular signal-regulated kinase 1/2; MEK, mitogen-activated protein kinase kinase; RTK, receptor tyrosine kinase.
